EC 1.8.1.18: NAD(P)H sulfur oxidoreductase (CoA-dependent) (BRENDA)
Synonyms: CoA-dependent NAD(P)H: elemental sulfur (S0) oxidoreductase, coenzyme A-dependent NADPH sulfur oxidoreductase, NAD(P)H-dependent sulfur reductase, NAD(P)H: S0 oxidoreductase, NADPH NSR, NSR, PF1186, S(0) reductase, TK1186, TK1299
BRENDA pathways: sulfate reduction
MetaCyc pathways: sulfur reduction III

Protein in Pyrococcus furiosus: nsr (Q8U1M0) [Schut 2007, Bridger 2011, Lipscomb 2009]
Natural substrates and products in Pyrococcus furiosus: sulfur + NAD(P)H + H+ -> hydrogen sulfide + NAD(P)+ (the rate of sulfide production from colloidal sulfur is linear (up to 10 min) suggesting that this is the true substrate for the enzyme. A lag phase in sulfide production would be expected if polysulfide, which is generated by the reaction of sulfide with elemental sulfur, is the natural substrate. A less-than-twofold increase in activity is observed, both at pH 7.0 and at pH 9.0, when polysulfide (11 mM) is used as the substrate compared to when elemental sulfur (6.4 g/liter) is used. Polysulfide is stable at pH 8 and readily dissociates to colloidal sulfur and sulfide at neutral pH. A much greater stimulation of activity would be observed if polysulfide is the preferred substrate, particularly at the higher pH) [Schut 2007]
Substrates and products in Pyrococcus furiosus: PF1186 is formerly proposed to function as a NAD(P)H-dependent CoA-S-S-CoA reductase (CoADR) gene (EC 1.8.1.14). The specific activity for CoA-S-S-CoA reduction (0.006 mol CoA-S-S-CoA reduced/min/mg) is about 20fold lower than the activity that this enzyme exhibits in the S(0) reduction assay. The formeryly reported CoADR activity represents only a partial reaction of its true physiological function, which is now proposed to be CoA-dependent S(0) reduction [Schut 2007]; polysulfide(n) + NADPH + H+ -> hydrogen sulfide + polysulfide(n-1) + NADP+ [Schut 2007]; sulfur + NADH + H+ -> hydrogen sulfide + NAD+ (colloidal sulfur generated from polysulfide is a better substrate than the elemental sulfur. The sulfur reductase activity requires anaerobic conditions (the product sulfide is oxidized by oxygen)) [Schut 2007]; sulfur + NADPH + H+ -> hydrogen sulfide + NADP+ (colloidal sulfur generated from polysulfide is a better substrate than the elemental sulfur. The sulfur reductase activity requires anaerobic conditions (the product sulfide is oxidized by oxygen)) [Schut 2007]
Cofactors in Pyrococcus furiosus: CoA (the activity is dependent on CoA, Km: 8.5 mM) [Schut 2007]; FAD (PF1186 is a member of a large family of flavin adenine dinucleotide (FAD)-dependent pyridine nucleotide-disulfide oxidoreductase genes) [Schut 2007]; NADH (activity with NADH is 50% compared to the activity with NADPH) [Schut 2007]; NADPH (activity with NADH is 50% compared to the activity with NADPH) [Schut 2007]
KM in Pyrococcus furiosus: 0.01 mM for NADH (pH 7.0, 85°C) [Schut 2007]; 0.018 mM for NADPH (pH 7.0, 85°C) [Schut 2007]
Function in Pyrococcus furiosus: malfunction (the growth of the NADPH sulfur oxidoreductase deletion strain (NSR1) is unaffected, indicating that NSR is not essential for energy conservation during S(0) reduction. Two sulfide dehydrogenase isoenzymes provide a compensatory NADPH-dependent S(0) reduction system) [Bridger 2011]
Expression in Pyrococcus furiosus: up-regulated (up-regulated within 10 min after the addition of elemental sulfur) [Schut 2007]; up-regulated (in vitro SurR mediates the primary response to sulfur (S0). It acts as a transcriptional activator of NAD(P)H-dependent sulfur reductase) [Lipscomb 2009]
Localisation in Pyrococcus furiosus: cytosol [Schut 2007]; cytoplasm [Lipscomb 2009]
Subunits in Pyrococcus furiosus: homodimer (2 * 50000, SDS-PAGE) [Schut 2007]; homodimer (2 * 48720, mass spectrometry) [Schut 2007]
Molecular weight in Pyrococcus furiosus: 48720 Da (2 * 48720, mass spectrometry) [Schut 2007]; 50000 Da (2 * 50000, SDS-PAGE) [Schut 2007]; 100000 Da (gel filtration) [Schut 2007]
pH optimum in Pyrococcus furiosus: 6.5 (sulfide production) [Schut 2007]; 7 (assay at) [Schut 2007]
Temperature optimum in Pyrococcus furiosus: 85 °C (assay at) [Schut 2007]
Oxidation stability in Pyrococcus furiosus: neither the native nor recombinant enzymes are oxygen sensitive, no loss of activity after exposure to air for 16 h at 23°C [Schut 2007]
Cloning in Pyrococcus furiosus: expression in Escherichia coli with an N-terminal His-tag [Schut 2007]
Purification in Pyrococcus furiosus: more than 140fold [Schut 2007]
Names used in Pyrococcus furiosus: NADPH NSR [Schut 2007]; PF1186 [Schut 2007, Bridger 2011, Lipscomb 2009]; S(0) reductase [Schut 2007]; coenzyme A-dependent NADPH sulfur oxidoreductase [Bridger 2011]; NSR [Bridger 2011]; NAD(P)H-dependent sulfur reductase [Lipscomb 2009]

Protein in Thermococcus kodakarensis: TK1186 (Q5JGF8), TK1299 (Q5JGP4) [Harnvoravongchai 2014]
Natural substrates and products in Thermococcus kodakarensis: sulfur + NAD(P)H + H+ -> hydrogen sulfide + NAD(P)+ (a catalytic cycle of TK1299 is proposed suggesting that CoA-SH acts to solubilize S(0) by forming CoA persulfides, followed by reduction of an enzyme-S-S-CoA intermediate produced after both enzymatic and non-enzymatic evolution of H2S from the CoA persulfide, with NADPH as an electron donor) [Harnvoravongchai 2014]
Substrates and products in Thermococcus kodakarensis: sulfur + NAD(P)H + H+ -> hydrogen sulfide + NAD(P)+ [Harnvoravongchai 2014]
Cofactors in Thermococcus kodakarensis: CoA (activities in the presence of NADPH or NADH are completely lost in the absence of CoASH, demonstrating strict CoA-dependency of the enzyme for sulfur reduction. KM: 0.26 mM) [Harnvoravongchai 2014]; CoA (strict CoA-dependency) [Harnvoravongchai 2014]; FAD (addition of FAD increases the activity, potentially reflecting the promoted formation of the active holoenzyme) [Harnvoravongchai 2014]; NADPH (preference for NADPH as an electron donor) [Harnvoravongchai 2014]; NADPH (the enzyme exhibits activity with preference to NADPH as an electron donor, as indicated by higher specific activity with NADPH (14.0 U/mg) than with NADH (0.75 U/mg) NADH) [Harnvoravongchai 2014]
Activators (+) in Thermococcus kodakarensis: CoA (activities in the presence of NADPH or NADH are completely lost in the absence of CoASH, demonstrating strict CoA-dependency of the enzyme for sulfur reduction. Km: 0.26 mM) [Harnvoravongchai 2014]; CoA (strict CoA-dependency) [Harnvoravongchai 2014]
Specific activity in Thermococcus kodakarensis: 4.78 µmol/min/mg (pH 8.0, 70°C) [Harnvoravongchai 2014]; 14 µmol/min/mg (pH 8.0, 70°C) [Harnvoravongchai 2014]
Subunits in Thermococcus kodakarensis: homodimer [Harnvoravongchai 2014]; homohexamer (6 * 50000, SDS-PAGE) [Harnvoravongchai 2014]
Molecular weight in Thermococcus kodakarensis: 50000 Da (6 * 50000, SDS-PAGE) [Harnvoravongchai 2014]; 100000 Da [Harnvoravongchai 2014]; 330000 Da (gel filtration) [Harnvoravongchai 2014]
pH optimum in Thermococcus kodakarensis: 8 (assay at) [Harnvoravongchai 2014]
Temperature optimum in Thermococcus kodakarensis: 70 °C (assay at) [Harnvoravongchai 2014]
Cloning in Thermococcus kodakarensis: expression in Escherichia coli [Harnvoravongchai 2014]
Names used in Thermococcus kodakarensis: CoA-dependent NAD(P)H: elemental sulfur (S0) oxidoreductase [Harnvoravongchai 2014]; NAD(P)H: S0 oxidoreductase [Harnvoravongchai 2014]; NSR [Harnvoravongchai 2014]; TK1186 (locus name) [Harnvoravongchai 2014]; TK1299 (locus name) [Harnvoravongchai 2014]

Protein in Thermococcus litoralis: nsoA (B2BSJ7), hyh2B (B2BSJ6), hyh2G (B2BSJ5), nsoD (B2BSK0) (B2BSJ7: alpha subunit, B2BSJ6: beta subunit, B2BSJ5: gamma subunit, B2BSK0: delta subunit) [Toth 2008]
Substrates and products in Thermococcus litoralis: polysulfide(n) + NADPH + H+ -> hydrogen sulfide + polysulfide(n-1) + NADP+ (NADH can not replace NADPH, the purified recombinant enzyme catalyzes the reduction of polysulfide with NADPH as an electron donor and it also reduces oxygen) [Toth 2008]
Cofactors in Thermococcus litoralis: FAD (the purified recombinant NsoC contains one FAD cofactor per protein molecule) [Toth 2008]; NADPH (NADH can not replace NADPH) [Toth 2008]
KM in Thermococcus litoralis: 0.087 mM for NADPH (pH 8.9, 65°C) [Toth 2008]; 0.54 mM for polysulfide(n) (pH 8.9, 65°C) [Toth 2008]
Specific activity in Thermococcus litoralis: 0.35 µmol/min/mg (pH 8.9, 65°C, purified recombinant subunit NsoC, oxidation of NADPH in the presence of polysulfide) [Toth 2008]
pH optimum in Thermococcus litoralis: 8.9 (assay at) [Toth 2008]
Temperature optimum in Thermococcus litoralis: 65 °C (assay at, the temperature optimum of the enzyme can not be determined due to the significant thermolability of NADPH above 80°C) [Toth 2008]

Protein in Thermococcus litoralis DSM 5473: nsoA (B2BSJ7), hyh2B (B2BSJ6), hyh2G (B2BSJ5), nsoD (B2BSK0) (B2BSJ7: alpha subunit, B2BSJ6: beta subunit, B2BSJ5: gamma subunit, B2BSK0: delta subunit) [Toth 2008]
Substrates and products in Thermococcus litoralis DSM 5473: polysulfide(n) + NADPH + H+ -> hydrogen sulfide + polysulfide(n-1) + NADP+ (NADH can not replace NADPH, the purified recombinant enzyme catalyzes the reduction of polysulfide with NADPH as an electron donor and it also reduces oxygen) [Toth 2008]

References:
[Schut 2007] Schut, G.J.; Bridger, S.L.; Adams, M.W. Insights into the metabolism of elemental sulfur by the hyperthermophilic archaeon Pyrococcus furiosus: characterization of a coenzyme A-dependent NAD(P)H sulfur oxidoreductase (2007), J. Bacteriol., 189, 4431-4441.
[Bridger 2011] Bridger, S.L.; Clarkson, S.M.; Stirrett, K.; DeBarry, M.B.; Lipscomb, G.L.; Schut, G.J.; Westpheling, J.; Scott, R.A.; Adams, M.W. Deletion strains reveal metabolic roles for key elemental sulfur-responsive proteins in Pyrococcus furiosus (2011), J. Bacteriol., 193, 6498-6504.
[Lipscomb 2009] Lipscomb, G.L.; Keese, A.M.; Cowart, D.M.; Schut, G.J.; Thomm, M.; Adams, M.W.; Scott, R.A. SurR: a transcriptional activator and repressor controlling hydrogen and elemental sulphur metabolism in Pyrococcus furiosus (2009), Mol. Microbiol., 71, 332-349.
[Harnvoravongchai 2014] Harnvoravongchai, P.; Kobori, H.; Orita, I.; Nakamura, S.; Imanaka, T.; Fukui, T. Characterization and gene deletion analysis of four homologues of group 3 pyridine nucleotide disulfide oxidoreductases from Thermococcus kodakarensis (2014), Extremophiles, 18, 603-616.
[Toth 2008] Toth, A.; Takacs, M.; Groma, G.; Rakhely, G.; Kovacs, K.L. A novel NADPH-dependent oxidoreductase with a unique domain structure in the hyperthermophilic Archaeon, Thermococcus litoralis (2008), FEMS Microbiol. Lett., 282, 8-14.